Decreased, Viable Offspring leads to Decrease, Population growth rate
Key event relationship 2938, AOP-Wiki
Upstream event: Decreased, Viable Offspring
Downstream event: Decrease, Population growth rate

Taxa (evidence): teleost fish
Life stages: All life stages
Sex: Unspecific

Part of:
- PPARalpha Agonism Leading to Decreased Viable Offspring via Decreased 11-Ketotestosterone (AOP 323)

Description:
Population growth rate which measures the per capita rate of population increase over a time interval is proportional to the instantaneous birth rate (number of births per individual per unit of time and the instantaneous death rate (number of deaths per individual per unit of time) (Caswell 2001, Miller and Ankley 2004, Gotelli 2008, Vandermeer and Goldberg 2013, Murray and Sandercock 2020). Decreases in viable offspring could therefore lead to decreased population growth rate, recognizing that other factors (e.g., immigration/emigration, intraspecific and interspecific competition, predation, disease) influence population growth. Population models could be employed to aide in understanding how changes to population growth rate result from various levels of decline in recruitment of young of year fish.

Weight of evidence:
There is no empirical data suitable for evaluating the dose-response, temporal, or incidence concordance between a reduction in the number of viable offspring and decrease in population growth rate. However, population modeling/simulation approaches could be applied in investigating this KER.

Biological plausibility:
A decrease in population growth rate whereby the per capita rate of population change is negative over time can result from either a decline in the instantaneous birth rate and/or an increasein the instantaneous death rate (Caswell 2001, Miller and Ankley 2004, Gotelli 2008, Vandermeer and Goldberg 2013, Murray and Sandercock 2020). While the number of eggs produced by female fish would not be directly impacted, impaired spermatogenesis in male fish that results in decreased oocyte fertilization and/or a reduction in viable offspring would reduce the population growth rate over time as fewer eggs on average would survive to become young of year fish. Thus, the reproductive potential of female fish adjusted for the inability of fertilized eggs to progress and hatch into viable offspring would be expected to result in a decline in recruitment and contribution of offspring to the next generation (a decline in net reproductive rate) (Caswell 2001, Gotelli 2008, Vandermeer and Goldberg 2013).

Empirical evidence:
There is very limited empirical data for this KER; thus, evidence is based on biological plausibility and population models.

Uncertainties and inconsistencies:
There is limited empirical data for this KER. Population models are often parameterized based on information from a single species. Studies at the population level rely upon observation and estimation of a number of species-specific variables that influence population growth rate (e.g. age or stage specific estimates of survival and fecundity), each of which has an associated uncertainty. There are also uncertainties in extending the population model (extrapolation of model predictions) to be applicable to other species.

Response-response relationship:
Decreased oocyte fertilization and/or a reduction in viable offspring would result in reduced survival of eggs to become young of year fish. This in turn would result in a lower population growth rate over time.

Time scale:
The time-scale at which decrease in viable offspring would impact population levels is dependent on a species life cycle, with the potential for impacts in the short term (i.e. days or weeks) for short-lived species and much longer (years) for long-lived species.

References:
Caswell H. 2001. Matrix Population Models. Sinauer Associates, Inc., Sunderland, MA, USA.
Galic N, Hommen U, Baveco JM, van den Brink PJ (2010) Potential application of population models in the European ecological risk assessment of chemicals. II. Review of models and their potential to address environmental protection aims. Integr Environ Assess Manag 6:338–360.
Gotelli NJ. 2008. A Primer of Ecology. Sinauer Associates, Inc., Sunderland, MA, USA.
Miller DH, Ankley GT. 2004. Modeling impacts on populations: Fathead minnow (Pimephales promelas) exposure to the endocrine disruptor 17b-trenbolone as a case study. Ecotox Environ Saf 59:1–9.
Mittelbach GG, McGill BJ (2019) Community ecology. Oxford University Press, Oxford.
Murray DL, Sandercock BK. 2020. Population ecology in practice. Wiley-Blackwell, Oxford UK, 448 pp.
Vandermeer JH, Goldberg DE. 2013. Population ecology: first principles. Princeton University Press, Princeton, NJ USA.